Reaction: nitrite (MNXM107) + an oxidized c-type cytochrome (MNXM230) + H2O (WATER) = Cytochromes-C-Reduced (MNXM537) + nitrate (MNXM732398)
Not balanced or not checked.
Compounds:
- nitrite (MNXM107; chebi:16301), NO2, charge -1, SMILES O=N[O-]
- an oxidized c-type cytochrome (MNXM230; metacycM:Cytochromes-C-Oxidized), C34H32FeN4O4S2*2, charge -1, SMILES [*]SC(C)C1=C(C)C2=CC3=C(C(C)S[*])C(C)=C4C=C5C(C)=C(CCC(=O)[O-])C6=[N+]5[Fe-]5(N7C(=CC1=[N+]25)C(C)=C(CCC(=O)[O-])C7=C6)N43
- H2O (WATER; mnx:WATER), H2O, charge 0, SMILES [H]O[H]
- Cytochromes-C-Reduced (MNXM537; seedM:cpd26785), C34H32FeN4O4S2*2, charge -2, SMILES [*]SC(C)C1=C(C)C2=CC3=C(C(C)S[*])C(C)=C4C=C5C(C)=C(CCC(=O)[O-])C6=[N+]5[Fe-2]5(N2C1=CC1=C(C)C(CCC(=O)[O-])=C([CH+]6)N15)N43
- nitrate (MNXM732398; chebi:17632), NO3, charge -1, SMILES O=[N+]([O-])[O-]

The same reaction in each source database:
- ModelSEED: H2O + Nitrite + Cytochromes-C-Oxidized = 3 H+ + Nitrate + Cytochromes-C-Reduced

Names: nitrate reductase (cytochrome c); R247-RXN.c; R247-RXN.e; R247-RXN.p
EC numbers: 1.7.2.-
Source identifiers: ModelSEED rxn20694, ModelSEED rxn20695, ModelSEED rxn20696
MetaNetX MNXR175694
